tnnc1a (ZFIN:ZDB-GENE-030523-1)
Organism: Danio rerio
Type: Gene Ontology causal activity model

Annotated activities:
- tnnc1a acts causally upstream of or within cardiac ventricle development [PMID 20925115]
- tnnc1a acts causally upstream of or within response to activity [PMID 16966387]
- tnnc1a acts causally upstream of or within cardiac muscle contraction [PMID 20925115]